Organism: Escherichia coli K-12
EC: 6.2.1.-

Function
Involved in catalytic activity. Catalyzes the esterification, concomitant with transport, of exogenous fatty acids into metabolically active CoA thioesters for subsequent degradation or incorporation into phospholipids. It has a low activity on medium or long chain fatty acids and is maximally active on C6 and C8 substrates.

Reactions catalysed
Coenzyme A + a 2,3,4- saturated fatty acid + Adenosine triphosphate => Adenosine monophosphate + Pyrophosphate + a 2,3,4-saturated fatty acyl CoA 
Butyric acid + Coenzyme A + Adenosine triphosphate => Adenosine triphosphate + Butyryl-CoA
Adenosine triphosphate + Coenzyme A + Capric acid => Adenosine monophosphate + Decanoyl-CoA
Adenosine triphosphate + Coenzyme A + Caproic acid => Adenosine monophosphate + Hexanoyl-CoA
Dodecanoic acid + Coenzyme A + Adenosine triphosphate => Adenosine monophosphate + Lauroyl-CoA
Myristic acid + Coenzyme A + Adenosine triphosphate => Adenosine monophosphate + Tetradecanoyl-CoA 
Caprylic acid + Adenosine triphosphate + Coenzyme A => Adenosine monophosphate + Octanoyl-CoA
Palmitic acid + Coenzyme A + Adenosine triphosphate => Adenosine monophosphate + Palmityl-CoA
Stearic acid + Adenosine triphosphate + Coenzyme A => Adenosine monophosphate + Stearoyl-CoA
Butyric acid + Coenzyme A + Adenosine triphosphate => Adenosine monophosphate + Butyryl-CoA
Caprylic acid + Coenzyme A + Adenosine triphosphate => Adenosine monophosphate + Lauroyl-CoA

Enzyme or complex: short chain acyl-CoA synthetase (Short-chain-fatty-acid--CoA ligase, fadK, UniProt P38135)